Signaling networks in aging
Current Perspective in the Discovery of Anti-aging Agents from Natural Products. Ai-Jun Ding, et al. Nat Prod Bioprospect. 2017 Oct;7(5):335-404. PMC5655361, Fig. 2

Signaling networks in aging. Dietary restriction (DR), insulin/IGF-1-like signaling (IIS), germline, MAPK and mitochondrial dysfunction pathway networks in aging

Text mining of the figure suggests these Homo sapiens genes: IST1, PDK1, TSC2, TSC1, KRI1, SGK1, AKT1, AKT2
